# Thiamin pyrophosphokinase (Thiamin pyrophosphokinase 1, TPK1, UniProt Q9H3S4)

Organism: Homo sapiens
EC: 2.7.6.2
Copies in the complex: 2

## Function
Catalyzes the phosphorylation of thiamine to thiamine pyrophosphate. Can also catalyze the phosphorylation of pyrithiamine to pyrithiamine pyrophosphate.

## Reactions catalysed
Adenosine triphosphate + Thiamine => Adenosine monophosphate + Thiamine pyrophosphate
Adenosine triphosphate + Thiamine pyrophosphate => Adenosine diphosphate + Thiamine triphosphate